Relations of Homo sapiens ZSWIM1 in Comparative Toxicogenomics Database, through Pathway Commons

ZSWIM1 is affected by aristolochic acid A [PMID 33212167]; benzo[a]pyrene [PMID 27901495]; butanal [PMID 26079696]; cadmium atom [PMID 35301059]; dicrotophos [PMID 28302478]; doxorubicin [PMID 29803840]; isobutanol [PMID 29432896]; paracetamol [PMID 22230336, 33387578]; urethane [PMID 28818685].